Enzyme: uridine phosphorylase
EC 2.4.2.3
Class: Transferases > Glycosyltransferases > Pentosyltransferases
Systematic name: uridine:phosphate alpha-D-ribosyltransferase
Also called: pyrimidine phosphorylase; UrdPase; UPH; UPase

## Reaction
uridine + phosphate = uracil + alpha-D-ribose 1-phosphate

## Reactions in KEGG
Uridine + Orthophosphate <=> Uracil + alpha-D-Ribose 1-phosphate (R01876)
Deoxyuridine + Orthophosphate <=> Uracil + 2-Deoxy-D-ribose 1-phosphate (R02484)
5-FU + alpha-D-Ribose 1-phosphate <=> 5-Fluorouridine + Orthophosphate (R08229)

## Substrates
uridine; phosphate

## Products
uracil; alpha-D-ribose 1-phosphate

## Pathways
Pyrimidine metabolism (map00240)
Drug metabolism - other enzymes (map00983)
Metabolic pathways (map01100)

## Comment
The enzyme participates the the pathways of pyrimidine ribonucleosides degradation and salvage. The mammalian enzyme also accepts 2'-deoxyuridine.

## Orthologs
uridine phosphorylase (udp, UPP, K00757): human UPP2, UPP1; E. coli udp

## History
EC 2.4.2.3 created 1961

## References
CANELLAKIS ES. Pyrimidine metabolism.  II.  Enzymatic pathways of uracil anabolism. J Biol Chem 227:329-38 (1957) PMID:13449076
PAEGE LM and SCHLENK F. Bacterial uracil riboside phosphorylase. Arch Biochem Biophys 40:42-9 (1952) PMID:12997187
Leer JC et al. Uridine phosphorylase from Escherichia coli. Physical and chemical characterization. Eur J Biochem 75:217-24 (1977) PMID:16751
PONTIS H et al. Uridine and deoxyuridine phosphorylases from Ehrlich ascites tumor. Biochim Biophys Acta 51:138-47 (1961) PMID:13737038
Watanabe S and Uchida T. Cloning and expression of human uridine phosphorylase. Biochem Biophys Res Commun 216:265-72 (1995) PMID:7488099
Liu M et al. Expression, characterization, and detection of human uridine phosphorylase and identification of variant uridine phosphorolytic activity in selected human tumors. Cancer Res 58:5418-24 (1998) PMID:9850074
